Pathway figure: Cell-Based Systems Biology Analysis of Human AS03-Adjuvanted H5N1 Avian Influenza Vaccine Responses: A Phase I Randomized Controlled Trial
Paper: Cell-Based Systems Biology Analysis of Human AS03-Adjuvanted H5N1 Avian Influenza Vaccine Responses: A Phase I Randomized Controlled Trial. Leigh M. Howard, et al. PLoS One. 2017;12(1):e0167488. PMC5242433, F7

Caption: (A) Neutrophil responses. (B) NK-cell responses. To the right: Heatmaps of subject-specific baseline log2 fold changes for KEGG Antigen processing and presentation genes across post-vaccination days by vaccine group. Colored in red: up regulated from baseline; colored in green: down regulated from baseline. To the left: KEGG pathway maps for post-vaccination days at which this pathway was significantly perturbed (day 1 for neutrophils, day 28 for NK-cells). Pathway node color gradient encodes log2 fold change difference (LFCD) between vaccine groups (for multi-gene nodes the median LFCD was used). In red: increased log2 fold change response for the SV-AS03 group relative to the SV-PBS group, in green: decreased log2 fold change response for the SV-AS03 group relative to the SV-AS03 group, and vice versa, in black: fold change close to 1, in dark grey: genes filtered out due to low overall expression, light grey: gene missing database mapping, white: non-human gene. DE genes are highlighted using red and green label colors.
